N-acetylglucosamine-binding protein A
KEGG ortholog K21712
Symbol: gbpA

Pathways:
  Vibrio cholerae infection (map05110)

Cross-references:
  COG: COG3397
  GO: 0008061
  CAZy: AA10 CBM73

References:
  Bhowmick R et al. Intestinal adherence of Vibrio cholerae involves a coordinated interaction between colonization factor GbpA and mucin. Infect Immun 76:4968-77 (2008) doi:10.1128/IAI.01615-07
